ArcA (Aerobic respiration control protein ArcA, arcA, UniProt P0A9Q1)

Organism: Escherichia coli K-12

Function:
Member of the two-component regulatory system ArcB/ArcA. Represses a wide variety of aerobic enzymes under anaerobic conditions. Controls the resistance of E.coli to dyes; required for expression of the alkaline phosphatase and sex factor F genes; It also may be involved in the osmoregulation of envelope proteins. When activated by ArcB, it negatively regulates the expression of genes of aerobic function. Activates the transcription of the plfB operon by binding to its promoter.

Reactions it takes part in:
ArcA + ArcB => ArcA-Phosphorylated DNA-binding transcriptional dual regulator